Organism: Homo sapiens

Steps, following the curated links (steps without a link are placed after those that make their inputs):

Reaction 1: RUNX3:CBFB binds the ITGAL gene,(ITGA4 gene) promoter
Reaction: RUNX3:CBFB + ITGAL gene,(ITGA4 gene) => RUNX3:CBFB:ITGAL gene,(ITGA4 gene)
Location: nucleoplasm
RUNX3, presumably in complex with CBFB, binds the RUNX response element in the promoter of the ITGAL (CD11a) gene, encoding leukocyte integrin involved in transendothelial migration of leukocytes during immune and inflammatory responses as well as co-stimulation of T cells (Puig-Kroger et al. 2003, Dominguez-Soto et al. 2005). RUNX3, as well as RUNX1, may also be involved in regulation of integrin alpha 4 (ITGA4, also known as CD49d) expression. A RUNX binding site exists in the ITGA4 promoter, but the direct binding of RUNX transcription factors has not been demonstrated (Domniguez-Soto et al. 2005).
Where:
  RUNX3:CBFB = complex of RUNX3, CBFB
  ITGAL gene,(ITGA4 gene) = any of ITGAL gene, ITGA4 gene
  RUNX3:CBFB:ITGAL gene,(ITGA4 gene) = complex of RUNX3:CBFB, ITGAL gene,(ITGA4 gene)
PMID: 16164020, 12855590
Follows, from another pathway: CBFB binds RUNX3
Followed by: step 2

Reaction 2: ITGAL gene,(ITGA4 gene) expression is stimulated by RUNX3:CBFB
Reaction: ITGAL gene,(ITGA4 gene) [nucleoplasm] => ITGAL,(ITGA4) [plasma membrane]
Activators (+): RUNX3:CBFB:ITGAL gene,(ITGA4 gene) [nucleoplasm] (active unit: RUNX3:CBFB)
Transcription of the ITGAL (CD11a) gene, is stimulated by binding of RUNX3, presumably in complex with CBFB, to the ITGAL promoter. ITGAL is a leukocyte integrin involved in transendothelial migration of leukocytes during immune and inflammatory responses as well as co-stimulation of T cells. RUNX3, as well as RUNX1, positively regulate integrin alpha 4 (ITGA4, also known as CD49d) expression. A RUNX binding site exists in the ITGA4 promoter, but the direct regulation by RUNX transcription factors has not been demonstrated (Domniguez-Soto et al. 2005).
Where:
  ITGAL,(ITGA4) = any of ITGAL, ITGA4
PMID: 16164020, 12855590

Reaction 3: RUNX3:CBFB binds the RORC gene promoter
Reaction: RORC gene + RUNX3:CBFB => RUNX3:CBFB:RORC gene
Location: nucleoplasm
Based on studies in mice, the complex of RUNX3 and CBFB binds the promoter of the RORC (RORgamma) gene, encoding nuclear retinoid-related orphan receptor-gamma. The RUNX binding site TGTGGT is conserved between mouse and human RORC promoters. Mouse Runx3 is expressed in innate lymphoid cell lineages ILC1 and ILC3, but not ILC2 (Ebihara et al. 2015).
Where:
  RUNX3:CBFB:RORC gene = complex of RORC gene, RUNX3:CBFB
PMID: 26414766
Follows, from another pathway: CBFB binds RUNX3
Followed by: step 4

Reaction 4: RORC gene expression is stimulated by RUNX3:CBFB
Reaction: RORC gene => RORC-2
Location: nucleoplasm
Activators (+): RUNX3:CBFB:RORC gene (active unit: RUNX3:CBFB)
Based on mouse studies, binding of the RUNX3:CBFB heterodimer to the RUNX binding motif TGTGGT conserved between the mouse and human promoters of the RORC (RORgamma) gene, stimulates transcription of the RORC transcript variant 2 (RORC-2), also known as RORgT (RORgamma-t). In the ILC3 lineage of innate lymphoid cells in mice, expression of the Ahr transcription factor is positively indirectly regulated by Runx3, most likely through RORgT (Ebihara et al. 2015).
PMID: 26414766

Reaction 5: SPP1 gene expression is stimulated by RUNX3
Reaction: SPP1 gene [nucleoplasm] => SPP1 [extracellular region]
Activators (+): RUNX3:CBFB [nucleoplasm]
Both human and mouse SPP1 (osteopontin) gene promoters contain Runx and SMAD response elements. Transcription of SPP1 increases in response to increased RUNX3 levels, which contributes to invasiveness of pancreatic cancer cells. Direct binding of RUNX3 to the SPP1 promoter has not been examined (Whittle et al. 2015).
PMID: 26004068
Follows, from another pathway: CBFB binds RUNX3

Participating genes (6): CBFB, ITGA4, ITGAL, RORC, RUNX3, SPP1

Name of the pathway: RUNX3 Regulates Immune Response and Cell Migration
Reactome R-HSA-8949275

Parent pathway: Transcriptional regulation by RUNX3

RUNX3-mediated transcription regulates development of immune system cells. RUNX3 is necessary for the development of innate lymphoid cells (ILCs) of ILC1 and ILC3 lineages, which reside in the mucosa and are involved in response to external pathogens. RUNX3 exerts its role in the development of ILC1 and ILC3 lineages by stimulating expression of the RORC (RORgamma) gene, encoding nuclear retinoid-related orphan receptor-gamma (Ebihara et al. 2015).
RUNX3 regulates transcription of integrin genes ITGAL (CD11a) and ITGA4 (CD49d), involved in transendothelial migration of leukocytes during immune and inflammatory responses as well as co-stimulation of T cells (Domniguez-Soto et al. 2005). The RUNX3 splicing isoform p33 lacks the Runt domain and is unable to transactivate integrin genes. The p33 isoform is induced during maturation of monocyte-derived dendritic cells (MDDC), leading to reduced expression of genes involved in inflammatory responses, such as IL8 (interleukin-8) (Puig-Kroger et al. 2010).
RUNX3 positively regulates transcription of the SPP1 (osteopontin) gene, which contributes to invasiveness of pancreatic cancer cells (Whittle et al. 2015).
PMID: 16164020, 26004068, 26414766, 20615577